demethylmenaquinone methyltransferase
Rhea reaction RHEA:44796

Enzyme classification: EC 2.1.1.163, demethylmenaquinone methyltransferase
Equation: 2-demethylmenaquinol-13 + S-adenosyl-L-methionine = menaquinol-13 + S-adenosyl-L-homocysteine + H(+)
Left side:
- 2-demethylmenaquinol-13: CHEBI:84553; formula C75H112O2, charge 0; SMILES CC(C)=CCC/C(C)=C/CC/C(C)=C/CC/C(C)=C/CC/C(C)=C/CC/C(C)=C/CC/C(C)=C/CC/C(C)=C/CC/C(C)=C/CC/C(C)=C/CC/C(C)=C/CC/C(C)=C/CC/C(C)=C/Cc1cc(O)c2ccccc2c1O
- S-adenosyl-L-methionine [S-adenosyl-L-methionine zwitterion]: CHEBI:59789; formula C15H23N6O5S, charge 1; SMILES C[S+](CC[C@H]([NH3+])C(=O)[O-])C[C@H]1O[C@@H](n2cnc3c(N)ncnc32)[C@H](O)[C@@H]1O
Right side:
- menaquinol-13: CHEBI:84552; formula C76H114O2, charge 0; SMILES CC(C)=CCC/C(C)=C/CC/C(C)=C/CC/C(C)=C/CC/C(C)=C/CC/C(C)=C/CC/C(C)=C/CC/C(C)=C/CC/C(C)=C/CC/C(C)=C/CC/C(C)=C/CC/C(C)=C/CC/C(C)=C/Cc1c(C)c(O)c2ccccc2c1O
- S-adenosyl-L-homocysteine [S-adenosyl-L-homocysteine zwitterion]: CHEBI:57856; formula C14H20N6O5S, charge 0; SMILES Nc1ncnc2c1ncn2[C@@H]1O[C@H](CSCC[C@H]([NH3+])C(=O)[O-])[C@@H](O)[C@H]1O
- H(+) [hydron]: CHEBI:15378; formula H, charge 1; SMILES [H+]
Reaction SMILES (left to right): CC(C)=CCC/C(C)=C/CC/C(C)=C/CC/C(C)=C/CC/C(C)=C/CC/C(C)=C/CC/C(C)=C/CC/C(C)=C/CC/C(C)=C/CC/C(C)=C/CC/C(C)=C/CC/C(C)=C/CC/C(C)=C/CC1=C(O)C2=CC=CC=C2C(O)=C1.C[S+](CC[C@H]([NH3+])C(=O)[O-])C[C@H]1O[C@@H](N2C=NC3=C2N=CN=C3N)[C@H](O)[C@@H]1O>>CC(C)=CCC/C(C)=C/CC/C(C)=C/CC/C(C)=C/CC/C(C)=C/CC/C(C)=C/CC/C(C)=C/CC/C(C)=C/CC/C(C)=C/CC/C(C)=C/CC/C(C)=C/CC/C(C)=C/CC/C(C)=C/CC1=C(O)C2=CC=CC=C2C(O)=C1C.NC1=NC=NC2=C1N=CN2[C@@H]1O[C@H](CSCC[C@H]([NH3+])C(=O)[O-])[C@@H](O)[C@H]1O.[H+]
Status: approved, chemically balanced.
Gene Ontology function: GO:0043770 demethylmenaquinone methyltransferase activity
Cross-references: MetaCyc RXN-9366
Specific form of: a 2-demethylmenaquinol + S-adenosyl-L-methionine = a menaquinol + S-adenosyl-L-homocysteine + H(+) (RHEA:42640)
